Organism: Arabidopsis thaliana
Source: PlantGSEA

Genes (39):
- DIN10 (Raffinose synthase family protein)
- HIT3 (HIS triad family protein 3)
- CBSX3 (Cystathionine beta-synthase (CBS) family protein)
- UGT72E1 (UDP-glucosyl transferase 72E1)
- WCRKC1 (WCRKC thioredoxin 1)
- NHL3 (NDR1/HIN1-like 3)
- GBF1 (G-box binding factor 1)
- ACL5 (S-adenosyl-L-methionine-dependent methyltransferases superfamily protein)
- DYL1 (dormancy-associated protein-like 1)
- AT5G19120 (Eukaryotic aspartyl protease family protein)
- IGMT3 (O-methyltransferase family protein)
- PATL1 (PATELLIN 1)
- AZI1 (azelaic acid induced 1)
- AT5G42530 (uncharacterized protein)
- AT5G42050 (DCD (Development and Cell Death) domain protein)
- BGAL4 (beta-galactosidase 4)
- GSTF2 (glutathione S-transferase PHI 2)
- STP1 (sugar transporter 1)
- AT2G25610 (ATPase, F0/V0 complex, subunit C protein)
- AT2G21100 (Disease resistance-responsive (dirigent-like protein) family protein)
- PEN3
- AT3G10980 (PLAC8 family protein)
- AT3G62550 (Adenine nucleotide alpha hydrolases-like superfamily protein)
- AT5G19230 (Glycoprotein membrane precursor GPI-anchored)
- AT5G64120 (Peroxidase superfamily protein)
- AT2G39530 (Uncharacterized protein family (UPF0497))
- AT1G02360 (Chitinase family protein)
- AT2G33830 (Dormancy/auxin associated family protein)
- HIR2 (SPFH/Band 7/PHB domain-containing membrane-associated protein family)
- SAG21 (senescence-associated gene 21)
- XTH24 (xyloglucan endotransglucosylase/hydrolase 24)
- RD19 (Papain family cysteine protease)
- AT5G66720 (Protein phosphatase 2C family protein)
- BCB (blue-copper-binding protein)
- ATCTH (Zinc finger C-x8-C-x5-C-x3-H type family protein)
- EXT3 (extensin 3)
- IQD14 (IQ-domain 14)
- AT5G24490 (30S ribosomal protein)
- AT2G03510 (SPFH/Band 7/PHB domain-containing membrane-associated protein family)

Set: CARTIEAUX_RHIZOBACTERIA-TREATED/AXENIC_UP
Upregulated genes that are differentially expressed in rhizobacteria-treated versus axenic plants (Table1 PubmedID:14535883)
Collection: Literature
